A human disease entry

[Genes]
* CHD3 (chromodomain helicase DNA binding protein 3)

The disease described above: Snijders Blok-Campeau syndrome
KEGG disease H02614
Category: Congenital malformation

Snijders Blok-Campeau syndrome (SNIBCPS) is a neurodevelopmental syndrome characterized by intellectual disability, developmental delays, macrocephaly, impaired speech and language skills, and characteristic facial features. It has been reported that mutations in CHD3 cause this disease. CHD3 is a core component of the NuRD complex, which possesses both chromatin remodeling and histone deacetylation activities.

[Parent group]
* Neurodevelopmental disorder with macrocephaly

[Classification]
* Human diseases in ICD-11 classification > 20 Developmental anomalies > LD90  Conditions with disorders of intellectual development as a relevant clinical feature

[Cross-references]
* ICD-11: LD90.Y
* MeSH: C000729467
* OMIM: 618205

[References]
* Snijders Blok L et al. CHD3 helicase domain mutations cause a neurodevelopmental syndrome with macrocephaly and impaired speech and language. Nat Commun 9:4619 (2018) doi:10.1038/s41467-018-06014-6
* Pierson TM et al. The NuRD complex and macrocephaly associated neurodevelopmental disorders. Am J Med Genet C Semin Med Genet 181:548-556 (2019) doi:10.1002/ajmg.c.31752
